1-Keto-D-chiro-inositol
KEGG compound C20251
Also called: 2D-2,3,5/4,6-Pentahydroxycyclohexanone

Properties:
* Formula: C6H10O6
* Exact mass: 178.0477
* Mol weight: 178.14

Reactions:
* 1D-chiro-Inositol + NAD+ <=> 1-Keto-D-chiro-inositol + NADH + H+ (R09951, EC 1.1.1.369)
* 1-Keto-D-chiro-inositol <=> 2,4,6/3,5-Pentahydroxycyclohexanone (R09952, EC 5.3.99.11)

Pathways:
* Inositol phosphate metabolism (map00562)
* Metabolic pathways (map01100)
* Microbial metabolism in diverse environments (map01120)

Cross-references:
* PubChem: 163311994
* ChEBI: 195865
